4alpha,14alpha-dimethyl-9beta,19-cyclo-5alpha-cholest-24-en-3-one (cpd23641) in ModelSEED biochemistry

formula C29H46O, charge 0, mass 410.0; SMILES CC(C)=CCC[C@@H](C)[C@H]1CC[C@@]2(C)[C@@H]3CC[C@H]4[C@H](C)C(=O)CCC45CC35CC[C@]12C; InChIKey DNRVHCHSZDHKIM-UKSYTCCDSA-N

MetaCyc CPD-12920

Formed in:
- NAD + 4alpha-carboxy,4beta,14alpha-dimethyl-9beta,19-cyclo-5alpha-cholest-24-en-3beta-ol <=> NADH + CO2 + 4alpha,14alpha-dimethyl-9beta,19-cyclo-5alpha-cholest-24-en-3-one (rxn22259, EC 1.1.1.-)
Consumed in:
- NADPH + H+ + 4alpha,14alpha-dimethyl-9beta,19-cyclo-5alpha-cholest-24-en-3-one <=> NADP + 31-norcycloartenol (rxn28204, EC 1.1.1.-)